CCDC87 (Homo sapiens): relations recorded in Comparative Toxicogenomics Database

CCDC87 is affected by BKM120 [PMID 36139627]; benzo[a]pyrene [PMID 20064835, 27901495]; iron dichloride [PMID 35984750]; sodium arsenite [PMID 29361514, 34032870]; sotorasib [PMID 36139627]; sunitinib [PMID 31533062]; trametinib [PMID 36139627]; urethane [PMID 28818685].